Organism: Escherichia coli (strain ATCC 8739 / DSM 1576 / NBRC 3972 / NCIMB 8545 / WDCM 00012 / Crooks)

Member: 4-hydroxybenzoate octaprenyltransferase, gene ubiA (EcolC_3988), UniProt B1IUL2, EC 2.5.1.39
  all-trans-octaprenyl diphosphate + 4-hydroxybenzoate = 4-hydroxy-3-(all-trans-octaprenyl)benzoate + diphosphate [RHEA:27782]
  Cofactors: Mg(2+)
  Location: Cell inner membrane; Multi-pass membrane protein
  Evidence for the pathway: by sequence model
Member: Chorismate pyruvate-lyase, gene ubiC (EcolC_3989), UniProt B1IUL3, EC 4.1.3.40
  chorismate = 4-hydroxybenzoate + pyruvate [RHEA:16505]
  Location: Cytoplasm
  Evidence for the pathway: by sequence model
Member: 3-octaprenyl-4-hydroxybenzoate carboxy-lyase, gene ubiD (EcolC_4167), UniProt B1IW64, EC 4.1.1.98
  a 4-hydroxy-3-(all-trans-polyprenyl)benzoate + H(+) = a 2-(all-trans-polyprenyl)phenol + CO2 [RHEA:41680]
  Cofactors: prenylated FMN, Mn(2+)
  Location: Cell membrane; Peripheral membrane protein
  Function: Catalyzes the decarboxylation of 3-octaprenyl-4-hydroxy benzoate to 2-octaprenylphenol, an intermediate step in ubiquinone biosynthesis.
  Evidence for the pathway: by sequence model
Member: Ubiquinone/menaquinone biosynthesis C-methyltransferase UbiE, gene ubiE (EcolC_4175), UniProt B1IW72, EC 2.1.1.163, 2.1.1.201
  a 2-demethylmenaquinol + S-adenosyl-L-methionine = a menaquinol + S-adenosyl-L-homocysteine + H(+) [RHEA:42640]
  a 2-methoxy-6-(all-trans-polyprenyl)benzene-1,4-diol + S-adenosyl-L-methionine = a 5-methoxy-2-methyl-3-(all-trans-polyprenyl)benzene-1,4-diol + S-adenosyl-L-homocysteine + H(+) [RHEA:28286]
  Function: Methyltransferase required for the conversion of demethylmenaquinol (DMKH2) to menaquinol (MKH2) and the conversion of 2-polyprenyl-6-methoxy-1,4-benzoquinol (DDMQH2) to 2-polyprenyl-3-methyl-6-methoxy-1,4-benzoquinol (DMQH2).
  Evidence for the pathway: by sequence model
Member: Ubiquinone biosynthesis O-methyltransferase, gene ubiG (EcolC_1419), UniProt B1IXV6, EC 2.1.1.222, 2.1.1.64
  a 3-demethylubiquinol + S-adenosyl-L-methionine = a ubiquinol + S-adenosyl-L-homocysteine + H(+) [RHEA:44380]
  a 3-(all-trans-polyprenyl)benzene-1,2-diol + S-adenosyl-L-methionine = a 2-methoxy-6-(all-trans-polyprenyl)phenol + S-adenosyl-L-homocysteine + H(+) [RHEA:31411]
  Evidence for the pathway: by sequence model
Regulator: Probable protein kinase UbiB, gene ubiB (EcolC_4173), UniProt B1IW70, EC 2.7.-.-
  Location: Cell inner membrane; Multi-pass membrane protein
  Function: Is probably a protein kinase regulator of UbiI activity which is involved in aerobic coenzyme Q (ubiquinone) biosynthesis.

Pathway: ubiquinone biosynthesis (cofactor biosynthesis) in Escherichia coli (strain ATCC 8739 / DSM 1576 / NBRC 3972 / NCIMB 8545 / WDCM 00012 / Crooks).
